Atrazine
Magallana gigas, Comparative Toxicogenomics Database, MeSH D001280

Interactions in context:
- [Atrazine co-treated with Diuron co-treated with isoproturon] results in increased expression of ATPSYNBETA mRNA (PMID 15654877)
- [alachlor co-treated with metolachlor co-treated with Atrazine co-treated with terbutylazine co-treated with Diuron co-treated with fosetyl-Al co-treated with Carbaryl co-treated with Glyphosate] results in increased activity of CAT protein (PMID 22012874)
- [Atrazine co-treated with Diuron co-treated with isoproturon] results in increased expression of CIATPSYNA mRNA (PMID 15654877)
- [Atrazine co-treated with Diuron co-treated with isoproturon] results in increased expression of COMMD5 mRNA (PMID 15654877)
- [Atrazine co-treated with Diuron co-treated with isoproturon] results in increased expression of EEF2 mRNA (PMID 15654877)
- [Atrazine co-treated with Diuron co-treated with isoproturon] results in increased expression of FMO-2 mRNA (PMID 15245914)
- [alachlor co-treated with metolachlor co-treated with Atrazine co-treated with terbutylazine co-treated with Diuron co-treated with fosetyl-Al co-treated with Carbaryl co-treated with Glyphosate] results in increased activity of GLUL protein (PMID 22012874)
- [Atrazine co-treated with Diuron co-treated with isoproturon] affects the expression of MAOA mRNA (PMID 15245914)
- [Atrazine co-treated with Diuron co-treated with isoproturon] results in decreased expression of RPL13 mRNA (PMID 15654877)
- [Atrazine co-treated with Diuron co-treated with isoproturon] results in increased expression of RPL18A mRNA (PMID 15654877)
- [Atrazine co-treated with Diuron co-treated with isoproturon] results in decreased expression of RPL38 mRNA (PMID 15654877)
- [Atrazine co-treated with Diuron co-treated with isoproturon] results in decreased expression of RPL7 mRNA (PMID 15654877)
- [Atrazine co-treated with Diuron co-treated with isoproturon] results in increased expression of RPS17 mRNA (PMID 15654877)
- [Atrazine co-treated with Diuron co-treated with isoproturon] results in increased expression of RPS18 mRNA (PMID 15654877)
- [Atrazine co-treated with Diuron co-treated with isoproturon] results in increased expression of RPS6 mRNA (PMID 15654877)
- [Atrazine co-treated with Diuron co-treated with isoproturon] results in increased expression of RPS7 mRNA (PMID 15654877)
- [Atrazine co-treated with Diuron co-treated with isoproturon] results in decreased expression of RPS8 mRNA (PMID 15654877)
- [Atrazine co-treated with Diuron co-treated with isoproturon] results in decreased expression of SEC61A1 mRNA (PMID 15654877)
- [Atrazine co-treated with Diuron co-treated with isoproturon] results in decreased expression of TRIM2 mRNA (PMID 15654877)
- [Atrazine co-treated with Diuron co-treated with isoproturon] results in increased expression of TUBA1A mRNA (PMID 15654877)
- [Atrazine co-treated with Diuron co-treated with isoproturon] results in increased expression of TUBB mRNA (PMID 15654877)

Effects on cell and tissue processes:
- [alachlor co-treated with metolachlor co-treated with Atrazine co-treated with terbutylazine co-treated with Diuron co-treated with fosetyl-Al co-treated with Carbaryl co-treated with Glyphosate] results in increased cellular response to DNA damage stimulus (PMID 22012874)
- [alachlor co-treated with metolachlor co-treated with Atrazine co-treated with terbutylazine co-treated with Diuron co-treated with fosetyl-Al co-treated with Carbaryl co-treated with Glyphosate] results in increased glutathione transferase activity (PMID 22012874)
